A drug

[Properties]
- Formula: C6H14O3
- Exact mass: 134.0943
- Mol weight: 134.17

[Efficacy]
- Pharmaceutic aid (solvent)

This drug is Diethylene glycol monoethyl ether (NF).
KEGG drug D08904

[Cross-references]
- CAS: 111-90-0
- PubChem: 96025587
- ChEBI: 40572
- PDB-CCD: AE3[PDBj]
- LigandBox: D08904
- NIKKAJI: J5.117I
